LMT-28
Mus musculus, Comparative Toxicogenomics Database, MeSH C000600815

Interactions in context:
- LMT-28 inhibits the reaction [monobutyl phthalate results in increased expression of GFAP protein] (PMID 35278568)
- LMT-28 inhibits the reaction [monobutyl phthalate results in increased phosphorylation of STAT3 protein] (PMID 35278568)
